Pathway: L-proline biosynthesis
Organism: Petrotoga mobilis (strain DSM 10674 / SJ95)

Class: Amino-acid biosynthesis

Sub-pathway: L-glutamate 5-semialdehyde from L-glutamate
Step 2 of 2: Gamma-glutamyl phosphate reductase, gene proA (Pmob_0217), UniProt A9BJ18, EC 1.2.1.41
  L-glutamate 5-semialdehyde + phosphate + NADP(+) = L-glutamyl 5-phosphate + NADPH + H(+) [RHEA:19541]
  Location: Cytoplasm
  Function: Catalyzes the NADPH-dependent reduction of L-glutamate 5-phosphate into L-glutamate 5-semialdehyde and phosphate. The product spontaneously undergoes cyclization to form 1-pyrroline-5-carboxylate.
  Evidence for the pathway: by sequence model
